Pathway figure: Proposed biosynthetic pathways for the synthesis of cmo5U and mo5U
Paper: Identification of a novel tRNA wobble uridine modifying activity in the biosynthesis of 5-methoxyuridine. Huijeong Ryu, et al. Nucleic Acids Res. 2018 Sep 28;46(17):9160-9169. PMC6158493, F2

Caption: Proposed biosynthetic pathways for the synthesis of cmo5U and mo5U. (A) In Gram-negative bacteria, Cx-SAM is synthesized from SAM and prephenate by CmoA. Subsequently, CmoB directs carboxymethyltransferation at the 5-hydroxyl group of ho5U34, which is generated by an unknown pathway. (B) TrmR transfers the methyl group from SAM onto ho5U34 of equivalent isoacceptors in Gram-positives. B denotes a general base.
